EC 3.1.4.12, sphingomyelin phosphodiesterase (SABIO-RK enzyme)
Other names: sphingomyelin cholinephosphohydrolase; neutral sphingomyelinase
Class: Hydrolases > Acting on ester bonds > Phosphoric diester hydrolases

Reactions measured:
- H2O + Sphingomyelin <-> Choline phosphate + N-Acylsphingosine
- H2O + 1-O-Hexadecyl-lyso-sn-glycero-3-phosphocholine <-> Choline phosphate + 1-O-Hexadecyl-sn-glycerol
- H2O + Arachidoyllysophosphatidylcholine <-> Choline phosphate + Monoarachidin
- H2O + Myristoyllysophosphatidylcholine <-> Choline phosphate + Monomyristin
- H2O + Palmitoyllysophosphatidylcholine <-> Choline phosphate + Monopalmitin
- H2O + Stearoyllysophosphatidylcholine <-> Choline phosphate + Monostearin